Text mining of the figure suggests these Homo sapiens genes: GRB2, NF1, RAF1, BRAF

Caption: Enhanced activity of the RAS-MAPK signaling pathway due to the loss-of-function mutation of the NF1 gene and mode of selumetinib action. MAPK, mitogen-activated protein kinase; ERK, extracellular-signal-regulated kinase.
Paper: Neurofibromatosis type I: points to be considered by general pediatricians. Eungu Kang, et al. Clin Exp Pediatr. 2021 Apr;64(4):149-156. PMC8024119, F5
Pathway figure: Enhanced activity of the RAS-MAPK signaling pathway due to the loss-of-function mutation of the NF1 gene and mode of selumetinib action
